MNXR195017: reaction in the MetaNetX namespace

Reaction: L-Alanyl-D-arginine (MNXM1133049) = Ala-Arg (MNXM1364278)
Mass and charge balanced.
Compounds:
- L-Alanyl-D-arginine (MNXM1133049; sabiorkM:31733), C9H19N5O3, charge 0, SMILES C[C@H](N)C(O)=N[C@H](CCCNC(=N)N)C(=O)O
- Ala-Arg (MNXM1364278; chebi:137238), C9H19N5O3, charge 0, SMILES C[C@H](N)C(=O)N[C@@H](CCCNC(=N)N)C(=O)O
EC numbers: 5.1.1

The same reaction in each source database:
- SABIO-RK 15596: L-Alanyl-D-arginine = L-Alanyl-L-arginine
